HCFC1: pathway-derived functional interactions
Reactome functional interaction network. Organism: Homo sapiens.

- HCFC1 acts on [catalysis] H4C1.
- HCFC1 is acted on by [expression control, same complex] YY1.
- HCFC1 is acted on by [expression control] BHLHE40, CEBPB, E2F6, EP300, FOSL2, FOXA1, FOXA2, HDAC2, HEY1, HNF4A, HNF4G, JUND, MYC, POU2F1, RAD21, RXRA, SIN3A, SP1, TAF1, TBP, TCF7L2.
- HCFC1 is functionally linked, without direction, to [same complex, shared input] ASH2L, BAP1, CXXC1, DPY30, GABPA, GABPB1, KANSL1, KANSL2, KANSL3, KAT8, KMT2A, MCRS1, MEN1, NRF1, OGT, PHF20, PHF20L1, PPRC1, RBBP5, SETD1A, WDR5, WDR82.
- HCFC1 is functionally linked, without direction, to [same complex] ASXL1, ASXL2, FOXK1, FOXK2, KDM1B, MBD5, MBD6.